RNH1 (Homo sapiens): relations recorded in Comparative Toxicogenomics Database
Pathway Commons computed the links between genes from records about chemicals. Many just mean that two genes share a chemical or a treatment in the cited papers.

RNH1 has its expression controlled by FGF2 [PMID 37664457]; INS [PMID 28628672]; PPARA [PMID 19710929].
RNH1 has its state changed by ABCC1 [PMID 12018890, 23052202, 26598702]; AQP9 [PMID 15336539, 16968895, 19100828, 23563754, 25953102, 26598702]; CSF3 [PMID 22940758, 26598702]; OGA; SLC2A1 [PMID 17064664, 26598702].
RNH1 is affected by (-)-epigallocatechin 3-gallate [PMID 31195006]; 2,4-dibromophenyl 2,4,6-tribromophenyl ether [PMID 31675489]; 3-isobutyl-1-methyl-7H-xanthine [PMID 28628672]; Arsenic Trioxide [PMID 26598702]; Selenium [PMID 19244175]; benzo[a]pyrene [PMID 27901495]; bisphenol A [PMID 30903817, 31601247, 34186270, 37567409]; bisphenol F [PMID 28628672]; butan-1-ol [PMID 29432896]; cadmium atom [PMID 35301059]; caffeine [PMID 31195006]; coumarin [PMID 35688186]; cyclosporin A [PMID 25562108]; decabromodiphenyl ether [PMID 31675489]; dexamethasone [PMID 28628672]; dipotassium bis[mu-tartrato(4-)]diantimonate(2-) trihydrate [PMID 28713220]; doxorubicin [PMID 29803840]; enzyme inhibitor [PMID 23301498]; hydrogen peroxide [PMID 12419474]; indometacin [PMID 28628672]; isobutanol [PMID 29432896]; ivermectin [PMID 32959892]; lead(0) [PMID 19921347]; lithocholic acid [PMID 21224350]; pirinixic acid [PMID 19710929].
RNH1 is affected by ribonucleotide; sodium arsenite [PMID 28713220]; tert-butyl hydroperoxide [PMID 12419474]; triclosan [PMID 34523531]; valproic acid [PMID 29154799]; zinc sulfate [PMID 25162517].